Reaction: 4-hydroxy-L-threonine [side 1] = 4-hydroxy-L-threonine [side 2]
Mass and charge balanced. Transport between compartments.
Compounds:
- 4-hydroxy-L-threonine (MNXM1802; chebi:60904), C4H9NO4, charge 0, SMILES [NH3+][C@H](C(=O)[O-])[C@H](O)CO

The same reaction in each source database:
- BiGG: 4-Hydroxy-L-threonine [periplasm] = 4-Hydroxy-L-threonine [extracellular]
- BiGG: 4-Hydroxy-L-threonine [model boundary] = 4-Hydroxy-L-threonine [extracellular]

Names: 4-hydroxy-L-threonine transport; 4-Hydroxy-L-threonine Exchange

Source identifiers: BiGG 4HTHRtex, BiGG EX_4hthr_e
MetaNetX MNXR95025
